MNXR143967: reaction in the MetaNetX namespace

Reaction: CO2 (MNXM13) + (+)-nyasol (MNXM723100) = 4-coumaryl-4-coumarate (MNXM147385)
Mass and charge balanced.
Compounds:
- CO2 (MNXM13; chebi:16526), CO2, charge 0, SMILES O=C=O
- (+)-nyasol (MNXM723100; chebi:131956), C17H16O2, charge 0, SMILES C=C[C@@H](/C=C\C1=CC=C(O)C=C1)C1=CC=C(O)C=C1
- 4-coumaryl-4-coumarate (MNXM147385; metacycM:CPD-17610), C18H16O4, charge 0, SMILES O=C(/C=C/C1=CC=C(O)C=C1)OC/C=C/C1=CC=C(O)C=C1

The same reaction in each source database:
- MetaCyc RXN-16367: 4-coumaryl-4-coumarate => (7S)-cis-hinokiresinol + CO2
- ModelSEED rxn43312: 4-coumaryl-4-coumarate = CO2 + cis-Hinokiresinol
